Pathway figure: Wnt/Beta-catenin signaling pathway represses VDR expression
Paper: Wnt and Vitamin D at the Crossroads in Solid Cancer. José Manuel González-Sancho, et al. Cancers (Basel). 2020 Nov;12(11):3434. PMC7699248, F2
Text mining of the figure suggests these Homo sapiens genes: CTNNB1, VDR, MIR372

Caption: The Wnt/β-catenin signaling pathway represses VDR expression. A major mechanism of this effect is the upregulation of Snail1 and Snail2, which repress VDR gene transcription and decrease VDR RNA half-life. The Wnt/β-catenin pathway also antagonizes 1,25(OH)2D3/VDR signaling by the upregulation of miR-372 and miR-373, which reduce the level of VDR RNA and protein.
